MNXR161730: Phospholipid: diacylglycerol acyltransferase (14:0/16:1(9Z)/16:1(9Z))

Reaction: 1,2-Diacyl-sn-glycerol(14:0/16:1(9Z)) (MNXM1091499) + Phosphatidylcholine(22:6(4Z,7Z,10Z,13Z,16Z,19Z)/16:1(9Z)) (MNXM1093811) = 1-22:6(4Z,7Z,10Z,13Z,16Z,19Z)-2-lysophosphatidylcholine (MNXM1091655) + Triacylglycerol (14:0/16:1(9Z)/16:1(9Z)) (MNXM1094160)
Not balanced or not checked.
Compounds:
- 1,2-Diacyl-sn-glycerol(14:0/16:1(9Z)) (MNXM1091499; biggM:12dgr1401619Z)
- Phosphatidylcholine(22:6(4Z,7Z,10Z,13Z,16Z,19Z)/16:1(9Z)) (MNXM1093811; biggM:pc226n31619Z)
- 1-22:6(4Z,7Z,10Z,13Z,16Z,19Z)-2-lysophosphatidylcholine (MNXM1091655; biggM:1agpc226)
- Triacylglycerol (14:0/16:1(9Z)/16:1(9Z)) (MNXM1094160; biggM:tag1401619Z1619Z)

The same reaction in each source database:
- BiGG PLDAGAT_MYRS_HDE_HDE_PC_7_c (Phospholipid: diacylglycerol acyltransferase (14:0/16:1(9Z)/16:1(9Z))): 1-22:6(4Z,7Z,10Z,13Z,16Z,19Z)-2-lysophosphatidylcholine + Triacylglycerol (14:0/16:1(9Z)/16:1(9Z)) = 1,2-Diacyl-sn-glycerol(14:0/16:1(9Z)) + Phosphatidylcholine(22:6(4Z,7Z,10Z,13Z,16Z,19Z)/16:1(9Z))
